2-amino-5-chlorophenyl carbonate (cpd35659) in ModelSEED biochemistry

formula C7H5ClNO3, charge -1, mass 186.574; SMILES Nc1ccc(Cl)cc1OC(=O)[O-]; InChIKey LHZRHABMHMXATL-UHFFFAOYSA-M

MetaCyc CPD-19391

Formed in:
- H2O + Chlorzoxazone => H+ + 2-amino-5-chlorophenyl carbonate (rxn46097, EC 3.5.2.M1)
Consumed in:
- H+ + 2-amino-5-chlorophenyl carbonate => CO2 + 2-amino-5-chlorophenol (rxn45126)